panamesine
organism not stated, Comparative Toxicogenomics Database, MeSH C103849

Panamesine binds to protein:
- SIGMAR1 (PMID 10817525)
